Caption: . Proposed metabolic pathway for anaerobic bio-hydrogen production from protein.
Paper: Enhanced Bio-hydrogen Production from Protein Wastewater by Altering Protein Structure and Amino Acids Acidification Type. Naidong Xiao, et al. Sci Rep. 2014;4:3992. PMC3913933, F1
Pathway figure: Enhanced Bio-hydrogen Production from Protein Wastewater by Altering Protein Structure and Amino Acids Acidification Type
